Organism: Bacillus mycoides (strain KBAB4) (Bacillus weihenstephanensis)

Sub-pathway: 5-aminolevulinate from L-glutamyl-tRNA(Glu)
Step 1 of 2: Glutamyl-tRNA reductase, gene hemA (BcerKBAB4_4311), UniProt A9VIU0, EC 1.2.1.70
  (S)-4-amino-5-oxopentanoate + tRNA(Glu) + NADP(+) = L-glutamyl-tRNA(Glu) + NADPH + H(+) [RHEA:12344]
  Function: Catalyzes the NADPH-dependent reduction of glutamyl-tRNA(Glu) to glutamate 1-semialdehyde (GSA).
  Evidence for the pathway: by sequence model
Step 2 of 2: Glutamate-1-semialdehyde 2,1-aminomutase 1, gene hemL1 (BcerKBAB4_0447), UniProt A9VSS7, EC 5.4.3.8
  (S)-4-amino-5-oxopentanoate = 5-aminolevulinate [RHEA:14265]
  Cofactors: pyridoxal 5'-phosphate
  Location: Cytoplasm
  Evidence for the pathway: by sequence model
Step 2 of 2: Glutamate-1-semialdehyde 2,1-aminomutase 2, gene hemL2 (BcerKBAB4_4306), UniProt A9VIT5, EC 5.4.3.8
  (S)-4-amino-5-oxopentanoate = 5-aminolevulinate [RHEA:14265]
  Cofactors: pyridoxal 5'-phosphate
  Location: Cytoplasm
  Evidence for the pathway: by sequence model

Sub-pathway: coproporphyrinogen-III from 5-aminolevulinate
Step 2 of 4: Porphobilinogen deaminase, gene hemC (BcerKBAB4_4309), UniProt A9VIT8, EC 2.5.1.61
  4 porphobilinogen + H2O = hydroxymethylbilane + 4 NH4(+) [RHEA:13185]
  Cofactors: dipyrromethane
  Function: Tetrapolymerization of the monopyrrole PBG into the hydroxymethylbilane pre-uroporphyrinogen in several discrete steps.
  Evidence for the pathway: by sequence model
Step 4 of 4: Uroporphyrinogen decarboxylase, gene hemE (BcerKBAB4_0989), UniProt A9VI98, EC 4.1.1.37
  uroporphyrinogen III + 4 H(+) = coproporphyrinogen III + 4 CO2 [RHEA:19865]
  Location: Cytoplasm
  Evidence for the pathway: by sequence model

Pathway: protoporphyrin-IX biosynthesis (porphyrin-containing compound metabolism) in Bacillus mycoides (strain KBAB4) (Bacillus weihenstephanensis).
